MNXR177210: RXN-8388.c

Reaction: O-(S-hexadecanoylpantetheine-4'-phosphoryl)-L-serine residue (MNXM728537) = O-(S-6Z-hexadecenoylpantetheine-4'-phosphoryl)-L-serine residue (MNXM729003)
Not balanced or not checked.
EC numbers: 1.14.99.-

The same reaction in each source database:
- ModelSEED rxn24882 (RXN-8388.c): Palmitoyl-ACP = 3 H+ + Delta6-hexadecenoyl-ACPs
- ModelSEED rxn37793 (RXN-8388.m): Palmitoyl-ACP = 3 H+ + Delta6-hexadecenoyl-ACPs
